Organism: Helicobacter pylori (strain Shi470)

Sub-pathway: 5-amino-6-(D-ribitylamino)uracil from GTP
Step 1 of 4: GTP cyclohydrolase-2, gene ribA (HPSH_02805), UniProt B2UT29, EC 3.5.4.25
  GTP + 4 H2O = 2,5-diamino-6-hydroxy-4-(5-phosphoribosylamino)-pyrimidine + formate + 2 phosphate + 3 H(+) [RHEA:23704]
  Cofactors: Zn(2+)
  Evidence for the pathway: by sequence model

Sub-pathway: riboflavin from 2-hydroxy-3-oxobutyl phosphate and 5-amino-6-(D-ribitylamino)uracil
Step 1 of 2: 6,7-dimethyl-8-ribityllumazine synthase, gene ribH (HPSH_00010), UniProt B2UW06, EC 2.5.1.78
  (2S)-2-hydroxy-3-oxobutyl phosphate + 5-amino-6-(D-ribitylamino)uracil = 6,7-dimethyl-8-(1-D-ribityl)lumazine + phosphate + 2 H2O + H(+) [RHEA:26152]
  Evidence for the pathway: by sequence model

Pathway: riboflavin biosynthesis (cofactor biosynthesis) in Helicobacter pylori (strain Shi470).
